Reaction: 1 2 Diacylglycerol (yeast specific) + Inositol phosphorylceramide ceramide 3 24C (yeast specific) = Phosphatidyl 1D myo inositol (yeast specific) + 100 Ceramide 3 Phytosphingosinen C240OH
Not balanced or not checked.
Compounds:
- 1 2 Diacylglycerol (yeast specific) (MNXM1012; biggM:12dgr_SC)
- Inositol phosphorylceramide ceramide 3 24C (yeast specific) (MNXM11888; biggM:ipc324_SC)
- Phosphatidyl 1D myo inositol (yeast specific) (MNXM2273; biggM:ptd1ino_SC)
- Ceramide 3 Phytosphingosinen C240OH (MNXM5080; biggM:cer3_24)

The same reaction in each source database:
- BiGG: 0.01 1 2 Diacylglycerol  yeast specific C3540H6644O500 + 0.01 Inositol phosphorylceramide  ceramide 3  24C   yeast specific C4800H9500N100O1300P100 = Ceramide 3  Phytosphingosinen C240OH  C42H85NO5 + 0.01 Phosphatidyl 1D myo inositol  yeast specific C4140H7644O1300P100

Names: Inositol phosphorylceramide synthase ceramide 3 24C (yeast specific)

Source identifiers: BiGG IPCS324_SC
MetaNetX MNXR143180
